GIPR (gastric inhibitory polypeptide receptor)
Signalling relations curated in SPIKE. Organism: Homo sapiens.

Member of: SECRETIN receptors (family)